# IRF9+STAT4
Organism: Homo sapiens
Identifier: complex of Q00978_Q14765

Regulation collected from pathway and interaction resources:
1. Signalling regulators without a cited paper, each activates IRF9+STAT4: JAK1, JAK2, JAK3, TYK2 [KEGG-MEDICUS]

Intercellular roles and location: intracellular